CLEC12A
Organism: Homo sapiens
Identifier: Q5QGZ9
Protein name: C-type lectin domain family 12 member A

Regulation collected from pathway and interaction resources:
1. PTPN6 (Tyrosine-protein phosphatase non-receptor type 6) acts on CLEC12A [CellTalkDB; PMID 28606940]

Intercellular roles and location: cell surface, extracellular, intracellular, plasma membrane, plasma membrane transmembrane, receptor, transmembrane, transmembrane predicted